RHEA:77107: 1-octadecanoyl-2-(4Z,7Z,10Z,13Z,16Z,19Z-docosahexaenoyl)-sn-glycerol + H2O = 2-(4Z,7Z,10Z,13Z,16Z,19Z-docosahexaenoyl)-glycerol + octadecanoate + H(+)

Participants:
- 1-octadecanoyl-2-(4Z,7Z,10Z,13Z,16Z,19Z-docosahexaenoyl)-sn-glycerol [1-stearoyl-2-(4Z,7Z,10Z,13Z,16Z,19Z)-docosahexaenoyl-sn-glycerol]: CHEBI:77129; formula C43H72O5, charge 0; SMILES CC/C=C\C/C=C\C/C=C\C/C=C\C/C=C\C/C=C\CCC(=O)O[C@@H](CO)COC(=O)CCCCCCCCCCCCCCCCC
- H2O [water]: CHEBI:15377; formula H2O, charge 0; SMILES O
- 2-(4Z,7Z,10Z,13Z,16Z,19Z-docosahexaenoyl)-glycerol [MG(0:0/22:6(4Z,7Z,10Z,13Z,16Z,19Z)/0:0)]: CHEBI:186738; formula C25H38O4, charge 0; SMILES CC/C=C\C/C=C\C/C=C\C/C=C\C/C=C\C/C=C\CCC(=O)OC(CO)CO
- octadecanoate: CHEBI:25629; formula C18H35O2, charge -1; SMILES CCCCCCCCCCCCCCCCCC(=O)[O-]
- H(+) [hydron]: CHEBI:15378; formula H, charge 1; SMILES [H+]
Reaction SMILES (left to right): CC/C=C\C/C=C\C/C=C\C/C=C\C/C=C\C/C=C\CCC(=O)O[C@@H](CO)COC(=O)CCCCCCCCCCCCCCCCC.[H]O[H]>>CC/C=C\C/C=C\C/C=C\C/C=C\C/C=C\C/C=C\CCC(=O)OC(CO)CO.CCCCCCCCCCCCCCCCCC(=O)[O-].[H+]
Status: approved, chemically balanced.

Enzymes curated in Swiss-Prot (6 proteins, 6 organisms):
- Bos taurus (Bovine): ABHD11, sn-1-specific diacylglycerol lipase ABHD11 (Q3SZ73; curator inference; PMID:17393225)
- Danio rerio (Zebrafish) (Brachydanio rerio): abhd11, sn-1-specific diacylglycerol lipase ABHD11 (Q6DRD9; by similarity)
- Homo sapiens (Human): ABHD11, sn-1-specific diacylglycerol lipase ABHD11 (Q8NFV4; by similarity)
- Mus musculus (Mouse): Abhd11, sn-1-specific diacylglycerol lipase ABHD11 (Q8K4F5; by similarity)
- Xenopus laevis (African clawed frog): abhd11, sn-1-specific diacylglycerol lipase ABHD11 (Q2TAP9; by similarity)
- Xenopus tropicalis (Western clawed frog) (Silurana tropicalis): abhd11, sn-1-specific diacylglycerol lipase ABHD11 (Q0V9K2; by similarity)

Literature: PMID:17393225
